dlk2 (ZFIN:ZDB-GENE-081107-4)
GO-CAM causal activity model. Organism: Danio rerio.

Annotated activities:
- dlk2 acts causally upstream of or within negative regulation of Notch signaling pathway [PMID 22068159]
- dlk2 acts causally upstream of or within vasculature development [PMID 22068159]
- dlk2 acts causally upstream of or within negative regulation of angiogenesis [PMID 22068159]